Ribonucleotides (part 2 of 4)
Homo sapiens, Comparative Toxicogenomics Database, MeSH D012265

- FAM103A1 protein binds to Ribonucleotides (PMID 30528433)
- FAM111A protein binds to Ribonucleotides (PMID 30528433)
- FAM111B protein binds to Ribonucleotides (PMID 30528433)
- FAM120A protein binds to Ribonucleotides (PMID 30528433)
- FAM120B protein binds to Ribonucleotides (PMID 30528433)
- FAM120C protein binds to Ribonucleotides (PMID 30528433)
- FAM149B1 protein binds to Ribonucleotides (PMID 30528433)
- FAM193A protein binds to Ribonucleotides (PMID 30528433)
- FAM234A protein binds to Ribonucleotides (PMID 30528433)
- FAM50A protein binds to Ribonucleotides (PMID 30528433)
- FAM98A protein binds to Ribonucleotides (PMID 30528433)
- FAM98B protein binds to Ribonucleotides (PMID 30528433)
- FANCD2 protein binds to Ribonucleotides (PMID 30528433)
- FANCI protein binds to Ribonucleotides (PMID 30528433)
- FAR1 protein binds to Ribonucleotides (PMID 30528433)
- FARSA protein binds to Ribonucleotides (PMID 30528433)
- FARSB protein binds to Ribonucleotides (PMID 30528433)
- FASN protein binds to Ribonucleotides (PMID 30528433)
- FASTKD1 protein binds to Ribonucleotides (PMID 30528433)
- FASTKD2 protein binds to Ribonucleotides (PMID 30528433)
- FAU protein binds to Ribonucleotides (PMID 30528433)
- FBL protein binds to Ribonucleotides (PMID 30528433)
- FBLL1 protein binds to Ribonucleotides (PMID 30528433)
- FBXO5 protein binds to Ribonucleotides (PMID 30528433)
- FCF1 protein binds to Ribonucleotides (PMID 30528433)
- FEN1 protein binds to Ribonucleotides (PMID 30528433)
- FH protein binds to Ribonucleotides (PMID 30528433)
- FIP1L1 protein binds to Ribonucleotides (PMID 30528433)
- FKBP2 protein binds to Ribonucleotides (PMID 30528433)
- FKBP3 protein binds to Ribonucleotides (PMID 30528433)
- FKBP4 protein binds to Ribonucleotides (PMID 30528433)
- FLNA protein binds to Ribonucleotides (PMID 30528433)
- FLNB protein binds to Ribonucleotides (PMID 30528433)
- FLYWCH2 protein binds to Ribonucleotides (PMID 30528433)
- FMR1 protein binds to Ribonucleotides (PMID 30528433)
- FN1 protein binds to Ribonucleotides (PMID 30528433)
- FNBP4 protein binds to Ribonucleotides (PMID 30528433)
- FNDC3A protein binds to Ribonucleotides (PMID 30528433)
- FNDC3B protein binds to Ribonucleotides (PMID 30528433)
- FRA10AC1 protein binds to Ribonucleotides (PMID 30528433)
- FRG1 protein binds to Ribonucleotides (PMID 30528433)
- FSAF1 protein binds to Ribonucleotides (PMID 30528433)
- FSCN1 protein binds to Ribonucleotides (PMID 30528433)
- FTH1 protein binds to Ribonucleotides (PMID 30528433)
- FTSJ3 protein binds to Ribonucleotides (PMID 30528433)
- FUBP1 protein binds to Ribonucleotides (PMID 30528433)
- FUBP3 protein binds to Ribonucleotides (PMID 30528433)
- FUS protein binds to Ribonucleotides (PMID 30528433)
- FXR1 protein binds to Ribonucleotides (PMID 30528433)
- FXR2 protein binds to Ribonucleotides (PMID 30528433)
- FYTTD1 protein binds to Ribonucleotides (PMID 30528433)
- G3BP1 protein binds to Ribonucleotides (PMID 30528433)
- G3BP2 protein binds to Ribonucleotides (PMID 30528433)
- G6PD protein binds to Ribonucleotides (PMID 30528433)
- GADD45GIP1 protein binds to Ribonucleotides (PMID 30528433)
- GALNT2 protein binds to Ribonucleotides (PMID 30528433)
- GANAB protein binds to Ribonucleotides (PMID 30528433)
- GAPDH protein binds to Ribonucleotides (PMID 30528433)
- GAPVD1 protein binds to Ribonucleotides (PMID 30528433)
- GAR1 protein binds to Ribonucleotides (PMID 30528433)
- GARS1 protein binds to Ribonucleotides (PMID 30528433)
- GART protein binds to Ribonucleotides (PMID 30528433)
- GATA3 protein binds to Ribonucleotides (PMID 30528433)
- GCLM protein binds to Ribonucleotides (PMID 30528433)
- GCN1 protein binds to Ribonucleotides (PMID 30528433)
- GDA protein binds to Ribonucleotides (PMID 30528433)
- GDI2 protein binds to Ribonucleotides (PMID 30528433)
- GEMIN4 protein binds to Ribonucleotides (PMID 30528433)
- GEMIN5 protein binds to Ribonucleotides (PMID 30528433)
- GFM1 protein binds to Ribonucleotides (PMID 30528433)
- GFPT1 protein binds to Ribonucleotides (PMID 30528433)
- GFRA1 protein binds to Ribonucleotides (PMID 30528433)
- GGCT protein binds to Ribonucleotides (PMID 30528433)
- GGH protein binds to Ribonucleotides (PMID 30528433)
- GGNBP2 protein binds to Ribonucleotides (PMID 30528433)
- GIGYF2 protein binds to Ribonucleotides (PMID 30528433)
- GLMN protein binds to Ribonucleotides (PMID 30528433)
- GMPS protein binds to Ribonucleotides (PMID 30528433)
- GNAI2 protein binds to Ribonucleotides (PMID 30528433)
- GNAS protein binds to Ribonucleotides (PMID 30528433)
- GNL1 protein binds to Ribonucleotides (PMID 30528433)
- GNL2 protein binds to Ribonucleotides (PMID 30528433)
- GNL3 protein binds to Ribonucleotides (PMID 30528433)
- GNL3L protein binds to Ribonucleotides (PMID 30528433)
- GNPTAB protein binds to Ribonucleotides (PMID 30528433)
- GOLGA2 protein binds to Ribonucleotides (PMID 30528433)
- GOLGB1 protein binds to Ribonucleotides (PMID 30528433)
- GOLIM4 protein binds to Ribonucleotides (PMID 30528433)
- GON4L protein binds to Ribonucleotides (PMID 30528433)
- GPATCH4 protein binds to Ribonucleotides (PMID 30528433)
- GPATCH8 protein binds to Ribonucleotides (PMID 30528433)
- GPC4 protein binds to Ribonucleotides (PMID 30528433)
- GRSF1 protein binds to Ribonucleotides (PMID 30528433)
- GRWD1 protein binds to Ribonucleotides (PMID 30528433)
- GSPT1 protein binds to Ribonucleotides (PMID 30528433)
- GSR protein binds to Ribonucleotides (PMID 30528433)
- sodium arsenite inhibits the reaction [GSR protein binds to Ribonucleotides] (PMID 30528433)
- GTF2B protein binds to Ribonucleotides (PMID 30528433)
- GTF2F1 protein binds to Ribonucleotides (PMID 30528433)
- GTF2I protein binds to Ribonucleotides (PMID 30528433)
- GTF3C1 protein binds to Ribonucleotides (PMID 30528433)
- GTF3C3 protein binds to Ribonucleotides (PMID 30528433)
- GTPBP1 protein binds to Ribonucleotides (PMID 30528433)
- GTPBP10 protein binds to Ribonucleotides (PMID 30528433)
- GTPBP4 protein binds to Ribonucleotides (PMID 30528433)
- GTPBP6 protein binds to Ribonucleotides (PMID 30528433)
- GTPBP8 protein binds to Ribonucleotides (PMID 30528433)
- GUF1 protein binds to Ribonucleotides (PMID 30528433)
- H1-10 protein binds to Ribonucleotides (PMID 30528433)
- H1-4 protein binds to Ribonucleotides (PMID 30528433)
- H1-5 protein binds to Ribonucleotides (PMID 30528433)
- H1F0 protein binds to Ribonucleotides (PMID 30528433)
- H2AFV protein binds to Ribonucleotides (PMID 30528433)
- H4C1 protein binds to Ribonucleotides (PMID 30528433)
- HABP4 protein binds to Ribonucleotides (PMID 30528433)
- HACD3 protein binds to Ribonucleotides (PMID 30528433)
- HADH protein binds to Ribonucleotides (PMID 30528433)
- HADHA protein binds to Ribonucleotides (PMID 30528433)
- HARS1 protein binds to Ribonucleotides (PMID 30528433)
- HARS2 protein binds to Ribonucleotides (PMID 30528433)
- HBS1L protein binds to Ribonucleotides (PMID 30528433)
- HCFC1 protein binds to Ribonucleotides (PMID 30528433)
- HDGF protein binds to Ribonucleotides (PMID 30528433)
- HDGFL2 protein binds to Ribonucleotides (PMID 30528433)
- HDLBP protein binds to Ribonucleotides (PMID 30528433)
- sodium arsenite inhibits the reaction [HDLBP protein binds to Ribonucleotides] (PMID 30528433)
- sodium arsenite promotes the reaction [HDLBP protein binds to Ribonucleotides] (PMID 30528433)
- HEATR1 protein binds to Ribonucleotides (PMID 30528433)
- HEATR3 protein binds to Ribonucleotides (PMID 30528433)
- HEATR6 protein binds to Ribonucleotides (PMID 30528433)
- HELZ protein binds to Ribonucleotides (PMID 30528433)
- HELZ2 protein binds to Ribonucleotides (PMID 30528433)
- HERC5 protein binds to Ribonucleotides (PMID 30528433)
- HEXIM1 protein binds to Ribonucleotides (PMID 30528433)
- HIRIP3 protein binds to Ribonucleotides (PMID 30528433)
- HK2 protein binds to Ribonucleotides (PMID 30528433)
- HLTF protein binds to Ribonucleotides (PMID 30528433)
- HMGB1 protein binds to Ribonucleotides (PMID 30528433)
- HMGB2 protein binds to Ribonucleotides (PMID 30528433)
- HMGB3 protein binds to Ribonucleotides (PMID 30528433)
- HNRNPA0 protein binds to Ribonucleotides (PMID 30528433)
- HNRNPA1 protein binds to Ribonucleotides (PMID 30528433)
- HNRNPA2B1 protein binds to Ribonucleotides (PMID 30528433)
- HNRNPA3 protein binds to Ribonucleotides (PMID 30528433)
- HNRNPAB protein binds to Ribonucleotides (PMID 30528433)
- HNRNPC protein binds to Ribonucleotides (PMID 30528433)
- HNRNPD protein binds to Ribonucleotides (PMID 30528433)
- HNRNPDL protein binds to Ribonucleotides (PMID 30528433)
- HNRNPF protein binds to Ribonucleotides (PMID 30528433)
- HNRNPH1 protein binds to Ribonucleotides (PMID 30528433)
- HNRNPH2 protein binds to Ribonucleotides (PMID 30528433)
- HNRNPH3 protein binds to Ribonucleotides (PMID 30528433)
- HNRNPK protein binds to Ribonucleotides (PMID 30528433)
- HNRNPL protein binds to Ribonucleotides (PMID 30528433)
- HNRNPLL protein binds to Ribonucleotides (PMID 30528433)
- HNRNPM protein binds to Ribonucleotides (PMID 30528433)
- HNRNPR protein binds to Ribonucleotides (PMID 30528433)
- HNRNPU protein binds to Ribonucleotides (PMID 30528433)
- HNRNPUL1 protein binds to Ribonucleotides (PMID 30528433)
- HNRNPUL2 protein binds to Ribonucleotides (PMID 30528433)
- HSD17B12 protein binds to Ribonucleotides (PMID 30528433)
- HSP90AA1 protein binds to Ribonucleotides (PMID 30528433)
- HSP90AB1 protein binds to Ribonucleotides (PMID 30528433)
- HSP90B1 protein binds to Ribonucleotides (PMID 30528433)
- HSPA1B protein binds to Ribonucleotides (PMID 30528433)
- HSPA4 protein binds to Ribonucleotides (PMID 30528433)
- HSPA5 protein binds to Ribonucleotides (PMID 30528433)
- HSPA8 protein binds to Ribonucleotides (PMID 30528433)
- HSPA9 protein binds to Ribonucleotides (PMID 30528433)
- HSPB1 protein binds to Ribonucleotides (PMID 30528433)
- HSPD1 protein binds to Ribonucleotides (PMID 30528433)
- HSPH1 protein binds to Ribonucleotides (PMID 30528433)
- HTATSF1 protein binds to Ribonucleotides (PMID 30528433)
- HUWE1 protein binds to Ribonucleotides (PMID 30528433)
- HYOU1 protein binds to Ribonucleotides (PMID 30528433)
- IARS1 protein binds to Ribonucleotides (PMID 30528433)
- IARS2 protein binds to Ribonucleotides (PMID 30528433)
- IBTK protein binds to Ribonucleotides (PMID 30528433)
- ICAM1 protein binds to Ribonucleotides (PMID 30528433)
- ICE1 protein binds to Ribonucleotides (PMID 30528433)
- ICOSLG protein binds to Ribonucleotides (PMID 30528433)
- IFI16 protein binds to Ribonucleotides (PMID 30528433)
- IFIT2 protein binds to Ribonucleotides (PMID 30528433)
- IFIT5 protein binds to Ribonucleotides (PMID 30528433)
- IFRD1 protein binds to Ribonucleotides (PMID 30528433)
- IGF1R protein binds to Ribonucleotides (PMID 30528433)
- IGF2BP1 protein binds to Ribonucleotides (PMID 30528433)
- IGF2BP2 protein binds to Ribonucleotides (PMID 30528433)
- IGF2BP3 protein binds to Ribonucleotides (PMID 30528433)
- IGF2R protein binds to Ribonucleotides (PMID 30528433)
- IGHMBP2 protein binds to Ribonucleotides (PMID 30528433)
- IGSF3 protein binds to Ribonucleotides (PMID 30528433)
- IK protein binds to Ribonucleotides (PMID 30528433)
- IKBKAP protein binds to Ribonucleotides (PMID 30528433)
- IL1RAP protein binds to Ribonucleotides (PMID 30528433)
- ILF2 protein binds to Ribonucleotides (PMID 30528433)
- ILF3 protein binds to Ribonucleotides (PMID 30528433)
- IMP3 protein binds to Ribonucleotides (PMID 30528433)
- IMP4 protein binds to Ribonucleotides (PMID 30528433)
- IPO4 protein binds to Ribonucleotides (PMID 30528433)
- IPO5 protein binds to Ribonucleotides (PMID 30528433)
- IPO7 protein binds to Ribonucleotides (PMID 30528433)
- IPO9 protein binds to Ribonucleotides (PMID 30528433)
- IQCE protein binds to Ribonucleotides (PMID 30528433)
- IQGAP1 protein binds to Ribonucleotides (PMID 30528433)
- ISG20L2 protein binds to Ribonucleotides (PMID 30528433)
- ISY1 protein binds to Ribonucleotides (PMID 30528433)
- ITGA1 protein binds to Ribonucleotides (PMID 30528433)
- ITGA2 protein binds to Ribonucleotides (PMID 30528433)
- ITGA3 protein binds to Ribonucleotides (PMID 30528433)
- ITGA6 protein binds to Ribonucleotides (PMID 30528433)
- ITGB1 protein binds to Ribonucleotides (PMID 30528433)
- ITPR1 protein binds to Ribonucleotides (PMID 30528433)
- ITPR3 protein binds to Ribonucleotides (PMID 30528433)
- IWS1 protein binds to Ribonucleotides (PMID 30528433)
- JPT2 protein binds to Ribonucleotides (PMID 30528433)
- JUP protein binds to Ribonucleotides (PMID 30528433)
- KARS1 protein binds to Ribonucleotides (PMID 30528433)
- KATNA1 protein binds to Ribonucleotides (PMID 30528433)
- KCTD12 protein binds to Ribonucleotides (PMID 30528433)
- KHDRBS1 protein binds to Ribonucleotides (PMID 30528433)
- KHDRBS3 protein binds to Ribonucleotides (PMID 30528433)
- KHSRP protein binds to Ribonucleotides (PMID 30528433)
- KIDINS220 protein binds to Ribonucleotides (PMID 30528433)
- KIF11 protein binds to Ribonucleotides (PMID 30528433)
- KIF14 protein binds to Ribonucleotides (PMID 30528433)
- KIF1C protein binds to Ribonucleotides (PMID 30528433)
- KIF23 protein binds to Ribonucleotides (PMID 30528433)
- KIF2A protein binds to Ribonucleotides (PMID 30528433)
- KIF2C protein binds to Ribonucleotides (PMID 30528433)
- KIF5B protein binds to Ribonucleotides (PMID 30528433)
- KIZ protein binds to Ribonucleotides (PMID 30528433)
- KLHDC4 protein binds to Ribonucleotides (PMID 30528433)
- KMT2A protein binds to Ribonucleotides (PMID 30528433)
- KMT2D protein binds to Ribonucleotides (PMID 30528433)
- KNOP1 protein binds to Ribonucleotides (PMID 30528433)
- KPNA2 protein binds to Ribonucleotides (PMID 30528433)
- KPNA3 protein binds to Ribonucleotides (PMID 30528433)
- KPNB1 protein binds to Ribonucleotides (PMID 30528433)
- KRI1 protein binds to Ribonucleotides (PMID 30528433)
- KRR1 protein binds to Ribonucleotides (PMID 30528433)
- KRT18 protein binds to Ribonucleotides (PMID 30528433)
- KTN1 protein binds to Ribonucleotides (PMID 30528433)
- L1CAM protein binds to Ribonucleotides (PMID 30528433)
- LARP1 protein binds to Ribonucleotides (PMID 30528433)
- LARP1B protein binds to Ribonucleotides (PMID 30528433)
- LARP4 protein binds to Ribonucleotides (PMID 30528433)
- LARP4B protein binds to Ribonucleotides (PMID 30528433)
- sodium arsenite inhibits the reaction [LARP4B protein binds to Ribonucleotides] (PMID 30528433)
- LARP7 protein binds to Ribonucleotides (PMID 30528433)
- LARS1 protein binds to Ribonucleotides (PMID 30528433)
- LAS1L protein binds to Ribonucleotides (PMID 30528433)
- LBR protein binds to Ribonucleotides (PMID 30528433)
- LDHA protein binds to Ribonucleotides (PMID 30528433)
- LDHB protein binds to Ribonucleotides (PMID 30528433)
- LIMA1 protein binds to Ribonucleotides (PMID 30528433)
- LIN28B protein binds to Ribonucleotides (PMID 30528433)
- LLPH protein binds to Ribonucleotides (PMID 30528433)
- LMAN2 protein binds to Ribonucleotides (PMID 30528433)
- LMNA protein binds to Ribonucleotides (PMID 30528433)
- LMNB1 protein binds to Ribonucleotides (PMID 30528433)
- LNPEP protein binds to Ribonucleotides (PMID 30528433)
- LPCAT1 protein binds to Ribonucleotides (PMID 30528433)
- LRBA protein binds to Ribonucleotides (PMID 30528433)
- LRPPRC protein binds to Ribonucleotides (PMID 30528433)
- LRRC40 protein binds to Ribonucleotides (PMID 30528433)
- LRRC47 protein binds to Ribonucleotides (PMID 30528433)
- LRRC59 protein binds to Ribonucleotides (PMID 30528433)
- LRRFIP1 protein binds to Ribonucleotides (PMID 30528433)
- LRSAM1 protein binds to Ribonucleotides (PMID 30528433)
- LSG1 protein binds to Ribonucleotides (PMID 30528433)
- sodium arsenite promotes the reaction [LSG1 protein binds to Ribonucleotides] (PMID 30528433)
- LSM14A protein binds to Ribonucleotides (PMID 30528433)
- LSM14B protein binds to Ribonucleotides (PMID 30528433)
- LSM2 protein binds to Ribonucleotides (PMID 30528433)
- LSM3 protein binds to Ribonucleotides (PMID 30528433)
- LSM4 protein binds to Ribonucleotides (PMID 30528433)
- LSM8 protein binds to Ribonucleotides (PMID 30528433)
- LTA4H protein binds to Ribonucleotides (PMID 30528433)
- LTN1 protein binds to Ribonucleotides (PMID 30528433)
- LTV1 protein binds to Ribonucleotides (PMID 30528433)
- LUC7L protein binds to Ribonucleotides (PMID 30528433)
- LUC7L2 protein binds to Ribonucleotides (PMID 30528433)
- LYAR protein binds to Ribonucleotides (PMID 30528433)
- LZTS2 protein binds to Ribonucleotides (PMID 30528433)
- MACF1 protein binds to Ribonucleotides (PMID 30528433)
- MACROH2A1 protein binds to Ribonucleotides (PMID 30528433)
- MAGEB2 protein binds to Ribonucleotides (PMID 30528433)
- MAK16 protein binds to Ribonucleotides (PMID 30528433)
- MALSU1 protein binds to Ribonucleotides (PMID 30528433)
- MANF protein binds to Ribonucleotides (PMID 30528433)
- MAP1B protein binds to Ribonucleotides (PMID 30528433)
- MAP1S protein binds to Ribonucleotides (PMID 30528433)
- MAP2K3 protein binds to Ribonucleotides (PMID 30528433)
- MAP3K20 protein binds to Ribonucleotides (PMID 30528433)
- MAP4 protein binds to Ribonucleotides (PMID 30528433)
- MAP4K4 protein binds to Ribonucleotides (PMID 30528433)
- MAP7 protein binds to Ribonucleotides (PMID 30528433)
- MAPRE1 protein binds to Ribonucleotides (PMID 30528433)
- MARCKS protein binds to Ribonucleotides (PMID 30528433)
- MARCKSL1 protein binds to Ribonucleotides (PMID 30528433)
- MARS protein binds to Ribonucleotides (PMID 30528433)
- MARS2 protein binds to Ribonucleotides (PMID 30528433)
- MATR3 protein binds to Ribonucleotides (PMID 30528433)
- MAZ protein binds to Ribonucleotides (PMID 30528433)
- MBNL1 protein binds to Ribonucleotides (PMID 30528433)
- MBNL2 protein binds to Ribonucleotides (PMID 30528433)
- MBNL3 protein binds to Ribonucleotides (PMID 30528433)
- MBOAT7 protein binds to Ribonucleotides (PMID 30528433)
- MCAT protein binds to Ribonucleotides (PMID 30528433)
- MCM3 protein binds to Ribonucleotides (PMID 30528433)
- MCM5 protein binds to Ribonucleotides (PMID 30528433)
- MCM7 protein binds to Ribonucleotides (PMID 30528433)
- MCRIP2 protein binds to Ribonucleotides (PMID 30528433)
- MCTS1 protein binds to Ribonucleotides (PMID 30528433)
- MDC1 protein binds to Ribonucleotides (PMID 30528433)
- MDH2 protein binds to Ribonucleotides (PMID 30528433)
- MDN1 protein binds to Ribonucleotides (PMID 30528433)
- MEPCE protein binds to Ribonucleotides (PMID 30528433)
- METAP1 protein binds to Ribonucleotides (PMID 30528433)
- sodium arsenite inhibits the reaction [METAP1 protein binds to Ribonucleotides] (PMID 30528433)
- METAP2 protein binds to Ribonucleotides (PMID 30528433)
- METTL15 protein binds to Ribonucleotides (PMID 30528433)
- METTL16 protein binds to Ribonucleotides (PMID 30528433)
- METTL17 protein binds to Ribonucleotides (PMID 30528433)
- METTL3 protein binds to Ribonucleotides (PMID 30528433)
- METTL8 protein binds to Ribonucleotides (PMID 30528433)
- MEX3A protein binds to Ribonucleotides (PMID 30528433)
- MEX3B protein binds to Ribonucleotides (PMID 30528433)
- MEX3C protein binds to Ribonucleotides (PMID 30528433)
- MEX3D protein binds to Ribonucleotides (PMID 30528433)
- MFAP1 protein binds to Ribonucleotides (PMID 30528433)
- MIA3 protein binds to Ribonucleotides (PMID 30528433)
- MKI67 protein binds to Ribonucleotides (PMID 30528433)
- MKNK2 protein binds to Ribonucleotides (PMID 30528433)
- MKRN2 protein binds to Ribonucleotides (PMID 30528433)
- MLEC protein binds to Ribonucleotides (PMID 30528433)
- MLLT1 protein binds to Ribonucleotides (PMID 30528433)
- MLPH protein binds to Ribonucleotides (PMID 30528433)
- MOGS protein binds to Ribonucleotides (PMID 30528433)
- MORF4L1 protein binds to Ribonucleotides (PMID 30528433)
- MOV10 protein binds to Ribonucleotides (PMID 30528433)
- MPG protein binds to Ribonucleotides (PMID 30528433)
- MPHOSPH10 protein binds to Ribonucleotides (PMID 30528433)
- MRM1 protein binds to Ribonucleotides (PMID 30528433)
- MRM3 protein binds to Ribonucleotides (PMID 30528433)
- MRPL1 protein binds to Ribonucleotides (PMID 30528433)
- MRPL10 protein binds to Ribonucleotides (PMID 30528433)
- MRPL11 protein binds to Ribonucleotides (PMID 30528433)
- MRPL13 protein binds to Ribonucleotides (PMID 30528433)
- MRPL14 protein binds to Ribonucleotides (PMID 30528433)
- MRPL15 protein binds to Ribonucleotides (PMID 30528433)
- MRPL16 protein binds to Ribonucleotides (PMID 30528433)
- MRPL17 protein binds to Ribonucleotides (PMID 30528433)
- MRPL18 protein binds to Ribonucleotides (PMID 30528433)
- MRPL19 protein binds to Ribonucleotides (PMID 30528433)
- MRPL2 protein binds to Ribonucleotides (PMID 30528433)
- MRPL20 protein binds to Ribonucleotides (PMID 30528433)
- MRPL21 protein binds to Ribonucleotides (PMID 30528433)
- MRPL22 protein binds to Ribonucleotides (PMID 30528433)
- MRPL23 protein binds to Ribonucleotides (PMID 30528433)
- MRPL24 protein binds to Ribonucleotides (PMID 30528433)
- MRPL27 protein binds to Ribonucleotides (PMID 30528433)
- MRPL28 protein binds to Ribonucleotides (PMID 30528433)
- MRPL3 protein binds to Ribonucleotides (PMID 30528433)
- MRPL32 protein binds to Ribonucleotides (PMID 30528433)
- MRPL34 protein binds to Ribonucleotides (PMID 30528433)
- MRPL37 protein binds to Ribonucleotides (PMID 30528433)
- MRPL38 protein binds to Ribonucleotides (PMID 30528433)
- MRPL39 protein binds to Ribonucleotides (PMID 30528433)
- MRPL4 protein binds to Ribonucleotides (PMID 30528433)
- MRPL40 protein binds to Ribonucleotides (PMID 30528433)
- MRPL41 protein binds to Ribonucleotides (PMID 30528433)
- MRPL42 protein binds to Ribonucleotides (PMID 30528433)
- MRPL43 protein binds to Ribonucleotides (PMID 30528433)
- MRPL44 protein binds to Ribonucleotides (PMID 30528433)
- MRPL45 protein binds to Ribonucleotides (PMID 30528433)
- MRPL47 protein binds to Ribonucleotides (PMID 30528433)
- MRPL48 protein binds to Ribonucleotides (PMID 30528433)
- MRPL49 protein binds to Ribonucleotides (PMID 30528433)
- MRPL51 protein binds to Ribonucleotides (PMID 30528433)
- MRPL57 protein binds to Ribonucleotides (PMID 30528433)
- MRPL9 protein binds to Ribonucleotides (PMID 30528433)
- MRPS10 protein binds to Ribonucleotides (PMID 30528433)
- MRPS11 protein binds to Ribonucleotides (PMID 30528433)
- MRPS14 protein binds to Ribonucleotides (PMID 30528433)
- MRPS15 protein binds to Ribonucleotides (PMID 30528433)
- MRPS16 protein binds to Ribonucleotides (PMID 30528433)
- MRPS17 protein binds to Ribonucleotides (PMID 30528433)
- MRPS18A protein binds to Ribonucleotides (PMID 30528433)
- MRPS18B protein binds to Ribonucleotides (PMID 30528433)
- MRPS18C protein binds to Ribonucleotides (PMID 30528433)
- MRPS2 protein binds to Ribonucleotides (PMID 30528433)
- MRPS21 protein binds to Ribonucleotides (PMID 30528433)
- MRPS23 protein binds to Ribonucleotides (PMID 30528433)
- MRPS24 protein binds to Ribonucleotides (PMID 30528433)
- MRPS25 protein binds to Ribonucleotides (PMID 30528433)
- MRPS26 protein binds to Ribonucleotides (PMID 30528433)
- MRPS27 protein binds to Ribonucleotides (PMID 30528433)
- MRPS28 protein binds to Ribonucleotides (PMID 30528433)
- MRPS30 protein binds to Ribonucleotides (PMID 30528433)
- MRPS31 protein binds to Ribonucleotides (PMID 30528433)
- MRPS33 protein binds to Ribonucleotides (PMID 30528433)
- MRPS34 protein binds to Ribonucleotides (PMID 30528433)
- MRPS35 protein binds to Ribonucleotides (PMID 30528433)
- MRPS5 protein binds to Ribonucleotides (PMID 30528433)
- MRPS7 protein binds to Ribonucleotides (PMID 30528433)
- MRPS9 protein binds to Ribonucleotides (PMID 30528433)
- MRTO4 protein binds to Ribonucleotides (PMID 30528433)
- MSH2 protein binds to Ribonucleotides (PMID 30528433)
- MSI1 protein binds to Ribonucleotides (PMID 30528433)
- MSI2 protein binds to Ribonucleotides (PMID 30528433)
- MSN protein binds to Ribonucleotides (PMID 30528433)
- MTCH2 protein binds to Ribonucleotides (PMID 30528433)
- MTDH protein binds to Ribonucleotides (PMID 30528433)
- MTERF1 protein binds to Ribonucleotides (PMID 30528433)
- MTERF3 protein binds to Ribonucleotides (PMID 30528433)
- MTERF4 protein binds to Ribonucleotides (PMID 30528433)
- MTG1 protein binds to Ribonucleotides (PMID 30528433)
- MTG2 protein binds to Ribonucleotides (PMID 30528433)
- MTHFD1 protein binds to Ribonucleotides (PMID 30528433)
- MTHFD1L protein binds to Ribonucleotides (PMID 30528433)
- MTHFSD protein binds to Ribonucleotides (PMID 30528433)
- MTIF2 protein binds to Ribonucleotides (PMID 30528433)
- MTPAP protein binds to Ribonucleotides (PMID 30528433)
- MTRFR protein binds to Ribonucleotides (PMID 30528433)
- MYADM protein binds to Ribonucleotides (PMID 30528433)
- MYBBP1A protein binds to Ribonucleotides (PMID 30528433)
- MYEF2 protein binds to Ribonucleotides (PMID 30528433)
- MYH10 protein binds to Ribonucleotides (PMID 30528433)
- MYH14 protein binds to Ribonucleotides (PMID 30528433)
- MYH9 protein binds to Ribonucleotides (PMID 30528433)
- MYL6 protein binds to Ribonucleotides (PMID 30528433)
- MYO1C protein binds to Ribonucleotides (PMID 30528433)
- MYO1E protein binds to Ribonucleotides (PMID 30528433)
- MYO5A protein binds to Ribonucleotides (PMID 30528433)
- MYOF protein binds to Ribonucleotides (PMID 30528433)
- NAA15 protein binds to Ribonucleotides (PMID 30528433)
- NAA16 protein binds to Ribonucleotides (PMID 30528433)
- NAA25 protein binds to Ribonucleotides (PMID 30528433)
- NAA40 protein binds to Ribonucleotides (PMID 30528433)
- NACA protein binds to Ribonucleotides (PMID 30528433)
- NAF1 protein binds to Ribonucleotides (PMID 30528433)
- NAP1L1 protein binds to Ribonucleotides (PMID 30528433)
- NAP1L4 protein binds to Ribonucleotides (PMID 30528433)
- NARS1 protein binds to Ribonucleotides (PMID 30528433)
- NASP protein binds to Ribonucleotides (PMID 30528433)
- NAT10 protein binds to Ribonucleotides (PMID 30528433)
- NBPF10 protein binds to Ribonucleotides (PMID 30528433)
- NCAPD2 protein binds to Ribonucleotides (PMID 30528433)
- NCAPD3 protein binds to Ribonucleotides (PMID 30528433)
- NCAPG protein binds to Ribonucleotides (PMID 30528433)
